Reaction: a reduced two electron carrier (MNXM36) + a stearoyl-[acp] (MNXM6439) + O2 (MNXM735438) = O-(S-(9Z)-octadecenoylpantetheine-4'-phosphoryl)-L-serine residue (MNXM728702) + Acceptor (MNXM8975) + 2 H2O (WATER)
Not balanced or not checked.
Compounds:
- a reduced two electron carrier (MNXM36; metacycM:Donor-H2), H4*, charge 0, SMILES [H][*]([H])([H])[H]
- a stearoyl-[acp] (MNXM6439; metacycM:Stearoyl-ACPs), C32H59N3O9PS*2, charge -1, SMILES [*]N[C@@H](COP(=O)([O-])OCC(C)(C)[C@@H](O)C(=O)NCCC(=O)NCCSC(=O)CCCCCCCCCCCCCCCCC)C([*])=O
- O2 (MNXM735438; chebi:15379), O2, charge 0, SMILES O=O
- O-(S-(9Z)-octadecenoylpantetheine-4'-phosphoryl)-L-serine residue (MNXM728702; chebi:78783), C32H57N3O9PS*2, charge -1, SMILES [*]N[C@@H](COP(=O)([O-])OCC(C)(C)[C@@H](O)C(=O)NCCC(=O)NCCSC(=O)CCCCCCC/C=C\CCCCCCCC)C([*])=O
- Acceptor (MNXM8975; keggC:C00028)
- H2O (WATER; mnx:WATER), H2O, charge 0, SMILES [H]O[H]

The same reaction in each source database:
- ModelSEED: O2 + Stearoyl-[acyl-carrier protein] + Donor-H2 = 2 H2O + Acceptor + Oleoyl-ACPs

Names: acyl-[acyl-carrier protein],hydrogen-donor:oxygen oxidoreductase; 1.14.19.2-RXN.c; Acyl-[acyl-carrier protein] desaturase; Stearyl acyl carrier protein desaturase; Stearyl-ACP desaturase; acyl-[acyl-carrier-protein] desaturase; acyl-[acyl-carrier-protein], hydrogen-donor:oxygen oxidoreductase; stearyl acyl carrier protein desaturase; stearyl-ACP desaturase; 1.14.19.2-RXN.d; stearoyl-[acyl-carrier-protein] 9-desaturase
EC numbers: 1.14.19.2 (stearoyl-[acyl-carrier-protein] 9-desaturase)
Source identifiers: ModelSEED rxn17120, ModelSEED rxn27470
MetaNetX MNXR173936
